# Irritable bowel syndrome
KEGG disease H01615
Category: Digestive system disease

Irritable bowel syndrome (IBS) is a common functional gastrointestinal disorder. It is characterized by symptoms of abdominal pain, bloating, and abnormal bowel movements, such as diarrhea or constipation. In IBS, there appears to be no organic substance or biochemical abnormality that can explain the symptoms. IBS can be classified into categories: constipation predominant IBS (IBS-C), diarrhea predominant IBS (IBS-D), mixed IBS (IBS-M), and un-subtyped IBS. Anticholinergic drugs, 5-HT3 receptor antagonist, high molecular weight polymers (polycarbophil calcium), gastrointestinal motility regulators, probiotics preparations, and laxatives are used in the treatment of IBS. However, they are not uniformly effective. Several studies of patients with IBS suggest that this disorder aggregates in families, and thus, appears potentially heritable. It has been reported that familial GUCY2C diarrhoea syndrome shares clinical characteristics with IBS-D.

[Genes]
* GUCY2C (guanylate cyclase 2C)

[Pathways]
* Purine metabolism (hsa00230)

[Drugs]
* Dicyclomine hydrochloride
* Alosetron hydrochloride
* Hyoscyamine sulfate
* Chlordiazepoxide hydrochloride and clidinium bromide
* Lubiprostone
* Linaclotide
* Plecanatide
* Tenapanor hydrochloride
* Eluxadoline

[Classification]
* Human diseases in ICD-11 classification > 13 Diseases of the digestive system > Functional gastrointestinal disorders > DD91  Irritable bowel syndrome or certain specified functional bowel disorders

[Cross-references]
* ICD-11: DD91.0
* MeSH: D043183
* OMIM: 614616

[References]
* Saito YA. The role of genetics in IBS. Gastroenterol Clin North Am 40:45-67 (2011) doi:10.1016/j.gtc.2010.12.011
* Shah SL and Lacy BE. Dietary Interventions and Irritable Bowel Syndrome: A Review of the Evidence. Curr Gastroenterol Rep 18:41 (2016) doi:10.1007/s11894-016-0517-x
* von Volkmann HL et al. An activating gucy2c mutation causes impaired contractility and fluid stagnation in the small bowel. Scand J Gastroenterol 1-8 (2016) doi:10.1080/00365521.2016.1200139
* Kobayashi S et al. Effects of YM905, a novel muscarinic M3-receptor antagonist, on experimental models of bowel dysfunction in vivo. Jpn J Pharmacol 86:281-8 (2001) PMID:11488427 [drug]
* Fukushima Y et al. Efficacy of Solifenacin on Irritable Bowel Syndrome With Diarrhea: Open-label Prospective Pilot Trial. J Neurogastroenterol Motil 18:317-23 (2012) PMID:22837880 [drug]
